One subsystem of iECIAI39_1322, a genome-scale metabolic model of Escherichia coli IAI39: 11 reactions and 38 genes.

1. Acetate kinase, EC 2.7.2.15, 2.7.2.1
   Acetate + ATP <=> Acetyl phosphate + ADP  (cytosol)
   Genes: tdcD or ackA or purT
   Rhea 11354, 11355; KEGG R00315; MetaNetX MNXR95269

2. Phosphotransacetylase, EC 2.3.1.8
   Acetyl-CoA + Phosphate <=> Acetyl phosphate + CoA  (cytosol)
   Genes: pta or eutI
   Rhea 19521, 19523; KEGG R00230; MetaNetX MNXR103319

3. Acetyl-CoA synthetase, EC 6.2.1.1
   Acetate + ATP + CoA => Acetyl-CoA + AMP + Diphosphate  (cytosol)
   Genes: acs
   Rhea 23179, 23178; KEGG R00235; MetaNetX MNXR95413

4. Acetaldehyde dehydrogenase (acetylating), EC 1.2.1.10
   Acetaldehyde + CoA + NAD+ <=> Acetyl-CoA + H+ + NADH  (cytosol)
   Genes: mhpF or adhE
   Rhea 23290, 23291; KEGG R00228; MetaNetX MNXR95210

5. Pyruvate synthase
   CoA + 2 Flavodoxin semi oxidized + Pyruvate <=> Acetyl-CoA + CO2 + 2 Flavodoxin reduced + H+  (cytosol)
   Genes: (fldA and ydbK) or (fldB and ydbK)
   MetaNetX MNXR103064

6. Alcohol dehydrogenase (ethanol), EC 1.1.1.71, 1.1.1.1
   Ethanol + NAD+ <=> Acetaldehyde + H+ + NADH  (cytosol)
   Genes: adhP or adhE or frmA
   Rhea 25292, 25290; KEGG R00754; MetaNetX MNXR95725

7. D-lactate dehydrogenase, EC 1.1.1.28
   D-Lactate + NAD+ <=> H+ + NADH + Pyruvate  (cytosol)
   Genes: dld or ldhA
   Rhea 16370, 16371; KEGG R00704; MetaNetX MNXR101037

8. Pyruvate formate lyase, EC 2.3.1.54
   CoA + Pyruvate => Acetyl-CoA + Formate  (cytosol)
   Genes: (pflA and pflB) or (pflA and tdcE) or (pflD and pflC) or ((pflA and pflB) and yfiD)
   Rhea 11847, 11845; KEGG R00212; MetaNetX MNXR102514

9. Formate-hydrogen lyase
   Formate + H+ => CO2 + Hydrogen  (cytosol)
   Genes: (fdhF and (hyfA and hyfB and hyfC and hyfD and hyfE and hyfF and hyfG and hyfH and hyfI and hyfJ)) or (fdhF and (hycG and hycF and hyfG and hycD and hycC and hycB))
   Rhea 27611, 27610; MetaNetX MNXR99594 Closed in the default model.

10. Pyruvate flavodoxin oxidoreductase, EC 1.2.7.-, 1.2.7.1
   CoA + Flavodoxin (oxidized) - obsolete + H+ + Pyruvate => Acetyl-CoA + CO2 + Flavodoxin (reduced) - obsolete  (cytosol)
   Genes: (fldA and ydbK) or (fldB and ydbK)
   KEGG R10866; MetaNetX MNXR102515

11. Oxaloacetate decarboxylase, EC 4.1.1.3, 1.1.1.38, 1.1.1.40
   H+ + Oxaloacetate => CO2 + Pyruvate  (cytosol)
   Genes: eda
   Rhea 15641, 15642; KEGG R00217; MetaNetX MNXR102097

Subsystem: Pyruvate Metabolism